Pentachlorophenol
Coturnix japonica, Comparative Toxicogenomics Database, MeSH D010416

Interactions in context:
- Pentachlorophenol inhibits the reaction [Triiodothyronine binds to TTR protein] (PMID 13129501)
